MNXR145971: Glucose-6-phosphate isomerase (g6p-A)

Reaction: alpha-D-glucose 6-phosphate (MNXM1105855) = Beta-D-Fructose 6-phosphate (MNXM730218)
Not balanced or not checked.
Compounds:
- alpha-D-glucose 6-phosphate (MNXM1105855; chebi:58225), C6H11O9P, charge -2, SMILES O=P([O-])([O-])OC[C@H]1O[C@H](O)[C@H](O)[C@@H](O)[C@@H]1O
- Beta-D-Fructose 6-phosphate (MNXM730218; biggM:f6p_B)
EC numbers: 5.3.1.9 (glucose-6-phosphate isomerase)

The same reaction in each source database:
- BiGG PGIA (Glucose-6-phosphate isomerase (g6p-A)): Beta-D-Fructose 6-phosphate = Alpha-D-glucose 6 phosphate
- BiGG PGIAh (Glucose-6-phosphate isomerase, chloroplast (g6p-A)): Beta-D-Fructose 6-phosphate = Alpha-D-glucose 6 phosphate
